Relations of Homo sapiens dodecanedioic acid in Recon X, through Pathway Commons
The pairs below are inferred automatically from reactions and complexes. Any citations are for those, not for the pair itself.

dodecanedioic acid is used to produce adenosine 5'-monophosphate.
dodecanedioic acid reacts with coenzyme A(4-).